Organism: Streptomyces avermitilis (strain ATCC 31267 / DSM 46492 / JCM 5070 / NBRC 14893 / NCIMB 12804 / NRRL 8165 / MA-4680)

Member: Glycerol-3-phosphate dehydrogenase [NAD(P)+], gene gpsA (SAV_2680), UniProt Q82JS4, EC 1.1.1.94
  dihydroxyacetone phosphate + NADH + H(+) => sn-glycerol 3-phosphate + NAD(+) [RHEA:11092]
  dihydroxyacetone phosphate + NADPH + H(+) => sn-glycerol 3-phosphate + NADP(+) [RHEA:11096]
  Location: Cytoplasm
  Evidence for the pathway: by sequence model

Pathway: glycerophospholipid metabolism (membrane lipid metabolism) in Streptomyces avermitilis (strain ATCC 31267 / DSM 46492 / JCM 5070 / NBRC 14893 / NCIMB 12804 / NRRL 8165 / MA-4680).
